MNXR196258: L-proline,2-oxoglutarate:oxygen oxidoreductase (3-hydroxylating)

Reaction: L-proline + 2-oxoglutarate + O2 = cis-3-hydroxy-L-proline + CO2 + succinate
Mass and charge balanced.
EC numbers: 1.14.11.28 (proline 3-hydroxylase)

The same reaction in each source database:
- KEGG R09572 (L-proline,2-oxoglutarate:oxygen oxidoreductase (3-hydroxylating)): L-Proline + 2-Oxoglutarate + Oxygen <=> cis-3-Hydroxy-L-proline + Succinate + CO2
- MetaCyc 1.14.11.28-RXN: L-proline + 2-oxoglutarate + dioxygen => cis-3-hydroxy-L-proline + succinate + CO2
- Rhea 20265: L-proline + 2-oxoglutarate + O2 = cis-3-hydroxy-L-proline + succinate + CO2
- ModelSEED rxn16416 (L-proline,2-oxoglutarate:oxygen oxidoreductase (3-hydroxylating); R09572): O2 + 2-Oxoglutarate + L-Proline = CO2 + Succinate + cis-3-Hydroxy-L-proline
